iodo-alpha-bungarotoxin
Gallus gallus, Comparative Toxicogenomics Database, MeSH C027724

Interactions in context:
- iodo-alpha-bungarotoxin binds to [CHRNA7 protein binds to RIC3 protein] (PMID 19627445)
